A lipid-related gene of Saccharomyces cerevisiae S288c (LIPID MAPS Proteome Database).

EC Number: 4.1.1.33
Catalytic Activity: ATP + (R)-5-diphosphomevalonate = ADP + phosphate + isopentenyl diphosphate + CO(2).
Pathway: Isoprenoid biosynthesis; isopentenyl diphosphate biosynthesis via mevalonate pathway; isopentenyl diphosphate from (R)-mevalonate: step 3/3.
Similarity: Belongs to the diphosphomevalonate decarboxylase family
Similarity: Belongs to the diphosphomevalonate decarboxylase family. {ECO:0000305}.
Subunit: Homodimer
Subunit: Homodimer. {ECO:0000250}.
KEGG pathways: Biosynthesis of secondary metabolites; C5 isoprenoid biosynthesis, mevalonate pathway; Metabolic pathways; Terpenoid backbone biosynthesis
BioCyc pathways: isoprene biosynthesis II (engineered); mevalonate pathway; mevalonate pathway I; superpathway of ergosterol biosynthesis; superpathway of ergosterol biosynthesis I; superpathway of geranylgeranyldiphosphate biosynthesis I (via mevalonate)
Reactome pathways: Asparagine N-linked glycosylation; Biosynthesis of the N-glycan precursor (dolichol lipid-linked oligosaccharide, LLO) and transfer to a nascent protein; Cholesterol biosynthesis; Metabolism; Metabolism of lipids and lipoproteins; Metabolism of proteins; Post-translational protein modification; Synthesis of Dolichyl-phosphate; Synthesis of substrates in N-glycan biosythesis
GO function: ATP binding (IEA); diphosphomevalonate decarboxylase activity (IDA)
GO process: isopentenyl diphosphate biosynthetic process, mevalonate pathway (IEA); sterol biosynthetic process (IMP)
GO component: cytosol (IEA)
Domains: Diphosphomevalonate decarboxylase; Diphosphomevalonate/phosphomevalonate decarboxylase; GHMP kinase N-terminal domain; GHMP kinase, C-terminal domain; Ribosomal protein S5 domain 2-type fold; Ribosomal protein S5 domain 2-type fold, subgroup

Name of this entry: MVD1, diphosphomevalonate decarboxylase MVD1 (Saccharomyces cerevisiae S288c).